Organism: Campylobacter jejuni subsp. jejuni serotype O:2 (strain ATCC 700819 / NCTC 11168)

Member: GTP 3',8-cyclase, gene moaA (Cj0161c), UniProt Q9PIW6, EC 4.1.99.22
  GTP + AH2 + S-adenosyl-L-methionine = (8S)-3',8-cyclo-7,8-dihydroguanosine 5'-triphosphate + 5'-deoxyadenosine + L-methionine + A + H(+) [RHEA:49576]
  Cofactors: [4Fe-4S] cluster
  Evidence for the pathway: by sequence model
Member: Cyclic pyranopterin monophosphate synthase, gene moaC (Cj0252), UniProt Q9PIP3, EC 4.6.1.17
  (8S)-3',8-cyclo-7,8-dihydroguanosine 5'-triphosphate = cyclic pyranopterin phosphate + diphosphate [RHEA:49580]
  Evidence for the pathway: by sequence model

Pathway: molybdopterin biosynthesis (cofactor biosynthesis) in Campylobacter jejuni subsp. jejuni serotype O:2 (strain ATCC 700819 / NCTC 11168).
